Class: enzyme

Ligands:
1. Approved drug: acetazolamide (inhibitor, inhibition; pKi 8.2; human; PMID 15686894, 20605094)
2. Approved drug: brinzolamide (inhibitor, inhibition; pKi 8.5; human; PMID 15686894)
3. Approved drug: celecoxib (inhibitor, inhibition; pKi 7.7; human; PMID 23965175)
4. Approved drug: chlorthalidone (inhibitor, inhibition; pKi 8.4; human; PMID 19119014)
5. Approved drug: diclofenamide (inhibitor, inhibition; pKi 7.3; human; PMID 15686894)
6. Approved drug: dorzolamide (inhibitor, inhibition; pKi 8.5; human; PMID 15686894)
7. Approved drug: ethoxzolamide (inhibitor, inhibition; pKi 7.7; human; PMID 15686894)
8. Approved drug: methazolamide (inhibitor, inhibition; pKi 8.5; human; PMID 15686894)
9. Approved drug: sulpiride (inhibitor, inhibition; pKi 8.4; human; PMID 15686894)
10. Approved drug: topiramate (inhibitor, inhibition; pKi 8.4; human; PMID 15686894)
11. Approved drug: valdecoxib (inhibitor, inhibition; pKi 7.9; human; PMID 23965175)
12. Approved drug: zonisamide (inhibitor, inhibition; pKi 5.0; human; PMID 23965175)
13. SLC-0111 (inhibitor, inhibition; pKi 8.4; human; PMID 26233435)
14. benzolamide (inhibitor, inhibition; pKi 8.5; human; PMID 15686894)
15. compound 11 [PMID: 41150938] (inhibitor, inhibition; pKi 8.1; human; PMID 41150938)
16. compound 5a [PMID: 31287314] (inhibitor, inhibition; pKi 6.1; human; PMID 31287314)
17. compound 5b  [PMID: 31287314] (inhibitor, inhibition; pKi 5.0; human; PMID 31287314)
18. indisulam (inhibitor, inhibition; pKi 8.5; human; PMID 23965175)
19. salvianolic acid A (inhibitor, inhibition; pKi 7.4; human; PMID 26498393)

Target: carbonic anhydrase 12
Family: Carbonic anhydrases
Genes: human CA12; mouse Ca12; rat Ca12